Category: Nephritis, Tubulointerstitial
Organism: Homo sapiens
Source: DisGeNet, disease

Members (10):
ALB, CCL1, CCL2, CCL7, CRP, CYP2C9, CYP2D6, DCN, NGF, THBS1